MNXR161974: Phospholipid: diacylglycerol acyltransferase (16:0/20:5(5Z,8Z,11Z,14Z,17Z)/16:0)

Reaction: 1,2-Diacyl-sn-glycerol(16:0/20:5(5Z,8Z,11Z,14Z,17Z)) (MNXM1091517) + Phosphatidylethanolamine(18:0/16:0) (MNXM1093867) = Triacylglycerol (16:0/20:5(5Z,8Z,11Z,14Z,17Z)/16:0) (MNXM1094180) + 1-octadecanoyl-sn-glycero-3-phosphoethanolamine (MNXM722840)
Not balanced or not checked.

The same reaction in each source database:
- BiGG PLDAGAT_PALM_EPA_PALM_PE_12_c (Phospholipid: diacylglycerol acyltransferase (16:0/20:5(5Z,8Z,11Z,14Z,17Z)/16:0)): 1-Acyl-sn-glycero-3-phosphoethanolamine (n-C18:0) + Triacylglycerol (16:0/20:5(5Z,8Z,11Z,14Z,17Z)/16:0) = 1,2-Diacyl-sn-glycerol(16:0/20:5(5Z,8Z,11Z,14Z,17Z)) + Phosphatidylethanolamine(18:0/16:0)
